# CAK (discoidin domain receptor tyrosine kinase 1)

Organism: Homo sapiens
Source: iPTMnet

Substrates (phosphorylation sites) (2):
- CDK1 (cyclin dependent kinase 1): T161 (UniProt); PMID 19690332
- CDK2 (cyclin dependent kinase 2): T160 (UniProt); PMID 1396589
